# Glycan chain elongation: reactions of human microbiome metabolites

Source: MiMeDB, the Microbial Metabolites Database

## Reactions (main precursor => main product)
lipid II(3−) => di-trans,octa-cis-undecaprenyl diphosphate; enzyme: Penicillin-binding protein 2a; found in 318 microbes, among them Streptococcus pneumoniae, Burkholderia cenocepacia, Aeromonas hydrophila, Clostridium novyi, Mycobacterium smegmatis, Escherichia coli, Yersinia enterocolitica, Azoarcus sp. BH72, Neisseria meningitidis, Shewanella amazonensis, Marinobacter nauticus, Halorhodospira halophila, Acinetobacter baumannii, Herminiimonas arsenicoxydans, Burkholderia vietnamiensis, Aeromonas salmonicida, Yersinia pestis, Stutzerimonas stutzeri, mendocina, Dichelobacter nodosus, Clostridium botulinum, Staphylococcus aureus, Haemophilus influenzae, Pseudomonas putida, Janthinobacterium sp. Marseille, Marinomonas sp. MWYL1, pseudotuberculosis, Cronobacter sakazakii, Citrobacter koseri, Shewanella sediminis, Burkholderia multivorans, Salmonella enterica, Xanthomonas campestris, Xylella fastidiosa, Polynucleobacter necessarius, Burkholderia ambifaria, Burkholderia phymatum, Burkholderia phytofirmans, Geobacter lovleyi, Cellvibrio japonicus, Rhizobium etli, Rhodopseudomonas palustris, Neisseria gonorrhoeae, Rhizobium leguminosarum, Aliivibrio salmonicida, Rhodospirillum centenum, Thioalkalivibrio sp. HL-EbGR7, Caulobacter crescentus, Laribacter hongkongensis, Pseudomonas fluorescens, Tolumonas auensis, Pectobacterium carotovorum, Halothiobacillus neapolitanus, Allochromatium vinosum, K90mix, Candidatus Riesia pediculicola, halophilus, Thiomonas intermedia, Geobacter sulfurreducens, Halomonas elongata, paradoxus, equigenitalis, M18, mediterranea, SN2, cyclicum, endobia, TX077308, Is79A3, methanica, Bacillus subtilis, Acinetobacter sp. ADP1, Aquifex aeolicus, Treponema pallidum, Neisseria cinerea, Neisseria lactamica, Neisseria flavescens, Shigella flexneri, Lactococcus lactis, Helicobacter pylori, Buchnera aphidicola, Mycobacterium bovis, Mycobacterium tuberculosis, Synechocystis sp. PCC 6803, Streptococcus oralis, Pseudomonas aeruginosa, Shewanella frigidimarina, Alkalilimnicola ehrlichii, Nitrosomonas eutropha; source RHEA